Converging evolution of viruses and cancers to interfere with the NKG2D immune response
Convergent Evolution by Cancer and Viruses in Evading the NKG2D Immune Response. Richard Baugh, et al. Cancers (Basel). 2020 Dec;12(12):3827. PMC7766243, F2

Converging evolution of viruses and cancers to interfere with the NKG2D immune response. Viruses and cancers induce various signalling pathways that induce natural killer group 2 member D ligand (NKG2DL) expression, including the phosphatidylinositol 3-kinase (PI3K) pathway, DNA damage response (DDR) and stress-induced epidermal growth factor receptor (EGFR) signalling. Various viruses and cancers interfere with the key stages in NKG2DL expression, including detection of stress, transcription, mRNA stability, translation, protein stability and transport, surface protein levels, NKG2D signalling and immune cell subversion. Vaccinia virus (VV), human immunodeficiency virus-1 (HIV-1), hepatitis B virus (HBV), human cytomegalovirus (HCMV), murine cytomegalovirus (MCMV), Kaposi’s sarcoma-associated herpesvirus (KSHV), Epstein-Barr virus (EBV), polyomavirus (PyV), vesicular stomatitis virus (VSV), adenovirus serotype 5 (Ad5), herpes simplex virus-1 (HSV-1), varicella-zoster virus (VZV), human herpesvirus (HHV), hepatitis C virus (HCV), zoonotic orthopoxvirus (ZPXV). Diagram created with BioRender.com.

Automatic matches of the figure's words to Homo sapiens gene names (unchecked): PIK3CA, PIK3CB, PIK3CD, PIK3CG, PIK3R3, PIK3R4, PIK3R5, PIK3R6, PIK3R1, PIK3R2, DDR1, DDR2, EGFR, AD5, KLRK1
